Organism: Arabidopsis thaliana

Receptors in cell-cell communication lists:
BRL2 (Serine/threonine-protein kinase BRI1-like 2): listed by PlantPhoneDB; from IntAct; from BIOGRID

Ligand: AT5G14920